FOXC1 (Homo sapiens): relations recorded in Comparative Toxicogenomics Database
Gene-to-gene relations here were derived automatically, often by joining two papers through a shared chemical. They need not mean that one gene acts on the other.

FOXC1 has its expression controlled by NOG [PMID 27188386]; TP53 [PMID 19946333].
FOXC1 is affected by 17beta-estradiol [PMID 16029874, 26865669, 28711546, 31614463]; 2-methylcholine [PMID 21179406]; 5-aza-2'-deoxycytidine [PMID 17891453]; 5-fluorouracil [PMID 16584549]; DDE [PMID 27589886]; FR900359 [PMID 37730182]; all-trans-retinoic acid [PMID 17431108, 21934132, 23724009, 23830798, 31600526]; atrazine [PMID 18585445]; benzo[a]pyrene [PMID 20106945, 21632981, 22316170, 26238291, 27901495]; bisphenol A [PMID 16029874, 28711546, 30951980, 32156529]; calcitriol [PMID 21592394]; carbamazepine [PMID 25979313]; cisplatin [PMID 19561079]; clomiphene [PMID 26865669]; cobalt dichloride [PMID 19376846]; copper(II) sulfate [PMID 19549813]; coumarin [PMID 35688186]; cyclosporin A [PMID 19770486, 25562108, 27989131]; diethylstilbestrol [PMID 26865669]; dorsomorphin [PMID 27188386]; doxorubicin [PMID 29803840]; estrone [PMID 26865669]; folic acid [PMID 21867686]; fulvestrant [PMID 26865669]; genistein [PMID 26865669, 32186404].
FOXC1 is affected by hexestrol [PMID 26865669]; hydrogen peroxide [PMID 20044591]; menadione [PMID 20044591]; mercury dibromide [PMID 26272509, 27188386]; mestranol [PMID 26865669]; methotrexate [PMID 24449571]; methylisothiazolinone [PMID 31629900]; methylmercury chloride [PMID 28001369]; nickel atom [PMID 24768652, 25583101]; p-chloromercuribenzoic acid [PMID 26272509, 27188386]; panobinostat [PMID 26272509, 27188386]; perfluorononanoic acid [PMID 32588087]; phenobarbital [PMID 19159669]; raloxifene hydrochloride [PMID 26865669]; tamoxifen [PMID 14699072]; temozolomide [PMID 31758290]; testosterone [PMID 21592394]; thimerosal [PMID 27188386]; trichostatin A [PMID 17891453, 24935251, 26272509, 27188386]; triclosan [PMID 30510588]; urethane [PMID 28818685]; valproic acid [PMID 23179753, 23527032, 24383497, 24935251, 26272509, 27188386 and 3 more]; vorinostat [PMID 26272509, 27188386].